Data on one enzyme class from the literature (BRENDA)
Reaction: S-adenosyl-L-methionine + cytosine1962 in 23S rRNA = S-adenosyl-L-homocysteine + 5-methylcytosine1962 in 23S rRNA

Substrates and products:
- S-adenosyl-L-methionine + cytosine1962 in 23S rRNA -> S-adenosyl-L-homocysteine + 5-methylcytosine1962 in 23S rRNA; Escherichia coli K-12 [Herzberg 2006]
- S-adenosyl-L-methionine + cytosine1962 in 23S rRNA -> S-adenosyl-L-homocysteine + 5-methylcytosine1962 in 23S rRNA (the enzyme can methylate naked 23S rRNA, but not assembled 50S ribosomal subunits or 70S ribosomes); Escherichia coli [Purta 2008]
- S-adenosyl-L-methionine + cytosine1962 in 23S rRNA -> S-adenosyl-L-homocysteine + 5-methylcytosine1962 in 23S rRNA (the enzyme specifically modifies Escherichia coli 23S rRNA at nucleotide C1962 to form 5-methylcytosine); Escherichia coli [Sunita 2008]

Function:
- evolution (YccW directed methylation at nucleotide C1962 is conserved in bacteria); Escherichia coli [Purta 2008]
- evolution (possible evolutionary relationships of the enzyme is discussed); Escherichia coli [Sunita 2008]
- malfunction (a mutant with a deletion of rlmI shows a significant decrease in biofilm formation); Escherichia coli K-12 [Herzberg 2006]
- malfunction (inactivation of the yccW gene leads to loss of methylation at nucleotide 1962 in Escherichia coli 23S rRNA. This methylation is restored by complementing the knockout strain with a plasmid-encoded copy of the yccW gene. Loss of this methylation in Escherichia coli results in a slight growth defect compared to wild-type cells during competitive growth experiments in rich or minimal medium); Escherichia coli [Purta 2008]

Expression:
- up-regulated (expression of rlmI increases 17fold upon deletion of tqsA (which increases biofilm formation)); Escherichia coli K-12 [Herzberg 2006]

Subunits:
- x * 46500, SDS-PAGE; Escherichia coli [Purta 2008]

Molecular weight:
- 46500 Da (x * 46500, SDS-PAGE); Escherichia coli [Purta 2008]

pH optimum:
- 7.6 (assay at); Escherichia coli [Purta 2008]

Temperature optimum:
- 37 °C (assay at); Escherichia coli [Purta 2008]

Crystal structure:
- hanging-drop vapor-diffusion technique, crystal structure of RlmI at 2 A resolution, domain structure; Escherichia coli [Sunita 2008]

Cloning:
- full-length YccW protein with a C-terminal histidine tag is expressed in Escherichia coli; Escherichia coli [Purta 2008]

Enzyme: EC 2.1.1.191: 23S rRNA (cytosine1962-C5)-methyltransferase.
Class: Transferases > Transferring one-carbon groups > Methyltransferases
Synonyms: RlmI, rRNA large subunit methyltransferase I, YccW
Protein:
- no activity in Staphylococcus aureus [Kita 2013]
- rlmI (P75876); Escherichia coli K-12, Escherichia coli [Herzberg 2006, Purta 2008, Sunita 2008]
Names used:
- RlmI; Escherichia coli K-12, Escherichia coli [Herzberg 2006, Sunita 2008]
- rRNA large subunit methyltransferase I; Escherichia coli [Sunita 2008]
- YccW; Escherichia coli K-12, Escherichia coli [Herzberg 2006, Purta 2008, Sunita 2008]

References:
[Herzberg 2006] Herzberg, M.; Kaye, I.K.; Peti, W.; Wood, T.K. YdgG (TqsA) controls biofilm formation in Escherichia coli K-12 through autoinducer 2 transport (2006), J. Bacteriol., 188, 587-598.
[Purta 2008] Purta, E.; O'Connor, M.; Bujnicki, J.M.; Douthwaite, S. YccW is the m5C methyltransferase specific for 23S rRNA nucleotide 1962 (2008), J. Mol. Biol., 383, 641-651.
[Sunita 2008] Sunita, S.; Tkaczuk, K.L.; Purta, E.; Kasprzak, J.M.; Douthwaite, S.; Bujnicki, J.M.; Sivaraman, J. Crystal structure of the Escherichia coli 23S rRNA:m5C methyltransferase RlmI (YccW) reveals evolutionary links between RNA modification enzymes (2008), J. Mol. Biol., 383, 652-666.
[Kita 2013] Kita, S.; Tanaka, Y.; Hirano, N.; Kimura, S.; Suzuki, T.; Suzuki, T.; Yao, M.; Tanaka, I. Crystal structure of a putative methyltransferase SAV1081 from Staphylococcus aureus (2013), Protein Pept. Lett., 20, 530-537.